propylene dichloride
Mus musculus, Comparative Toxicogenomics Database, MeSH C004765

Propylene dichloride results in decreased expression of protein:
- Acat1, Ca3, Ces3a, Ces3b, Ftcd, Inmt, Krt8, Mup2, Rgn, Selenbp2, Ubp1 (PMID 32435916)
- mt-Co1, Ndufb8, Ndufs3, Sdha, Sdhb, Sdhc, Uqcrc2 (PMID 30240022)

Propylene dichloride results in increased expression of protein:
- Acot2, Aldh1b1, Ech1, Fth1, Ftl1, Gstm1 (PMID 32435916)

Propylene dichloride results in increased expression of mRNA:
- G6pd2, Gstm1, Nqo1, Slc7a11 (PMID 37326970)

Propylene dichloride results in increased phosphorylation of protein:
- H2ax (PMID 28300663)

Propylene dichloride affects the expression of protein:
- Sdhd (PMID 30240022)

Interactions in context:
- 1-aminobenzotriazole affects the reaction [propylene dichloride results in decreased expression of ACAT1 protein] (PMID 32435916)
- 1-aminobenzotriazole affects the reaction [propylene dichloride results in increased expression of ACOT2 protein] (PMID 32435916)
- 1-aminobenzotriazole affects the reaction [propylene dichloride results in increased expression of ALDH1B1 protein] (PMID 32435916)
- 1-aminobenzotriazole affects the reaction [propylene dichloride results in decreased expression of CAR3 protein] (PMID 32435916)
- 1-aminobenzotriazole affects the reaction [propylene dichloride results in decreased expression of CES3A protein] (PMID 32435916)
- 1-aminobenzotriazole affects the reaction [propylene dichloride results in decreased expression of CES3B protein] (PMID 32435916)
- [propylene dichloride co-treated with Methylene Chloride] affects the expression of COX1 protein (PMID 30240022)
- 1-aminobenzotriazole affects the reaction [propylene dichloride results in increased expression of ECH1 protein] (PMID 32435916)
- 1-aminobenzotriazole affects the reaction [propylene dichloride results in decreased expression of FTCD protein] (PMID 32435916)
- 1-aminobenzotriazole inhibits the reaction [propylene dichloride results in increased expression of FTH1 protein] (PMID 32435916)
- 1-aminobenzotriazole affects the reaction [propylene dichloride results in increased expression of FTL1 protein] (PMID 32435916)
- NFE2L2 gene mutant form inhibits the reaction [propylene dichloride results in increased expression of G6PD2 mRNA] (PMID 37326970)
- 1-aminobenzotriazole affects the reaction [propylene dichloride results in increased expression of GSTM1 protein] (PMID 32435916)
- NFE2L2 gene mutant form inhibits the reaction [propylene dichloride results in increased expression of GSTM1 mRNA] (PMID 37326970)
- NFE2L2 gene mutant form inhibits the reaction [propylene dichloride results in increased expression of H2AX protein] (PMID 37326970)
- propylene dichloride results in increased expression of and results in increased phosphorylation of H2AX protein (PMID 37326970)
- 1-aminobenzotriazole affects the reaction [propylene dichloride results in decreased expression of INMT protein] (PMID 32435916)
- 1-aminobenzotriazole affects the reaction [propylene dichloride results in decreased expression of KRT8 protein] (PMID 32435916)
- propylene dichloride affects the activity of and affects the expression of MGST1 protein (PMID 30240022)
- [propylene dichloride co-treated with Methylene Chloride] affects the activity of and affects the expression of MGST1 protein (PMID 30240022)
- 1-aminobenzotriazole affects the reaction [propylene dichloride results in decreased expression of MUP2 protein] (PMID 32435916)
- [propylene dichloride co-treated with Methylene Chloride] results in decreased expression of NDUFS3 protein (PMID 30240022)
- NFE2L2 gene mutant form inhibits the reaction [propylene dichloride results in increased expression of NQO1 mRNA] (PMID 37326970)
- NFE2L2 gene mutant form inhibits the reaction [propylene dichloride results in increased expression of SLC7A11 mRNA] (PMID 37326970)
- NFE2L2 results in increased susceptibility to propylene dichloride (PMID 37326970)
- 1-aminobenzotriazole affects the reaction [propylene dichloride results in decreased expression of RGN protein] (PMID 32435916)
- [propylene dichloride co-treated with Methylene Chloride] affects the expression of SDHB protein (PMID 30240022)
- [propylene dichloride co-treated with Methylene Chloride] affects the expression of SDHC protein (PMID 30240022)
- [propylene dichloride co-treated with Methylene Chloride] affects the expression of SDHD protein (PMID 30240022)
- 1-aminobenzotriazole affects the reaction [propylene dichloride results in decreased expression of SELENBP2 protein] (PMID 32435916)
- 1-aminobenzotriazole affects the reaction [propylene dichloride results in decreased expression of UBP1 protein] (PMID 32435916)
- [propylene dichloride co-treated with Methylene Chloride] affects the expression of UQCRC2 protein (PMID 30240022)

Effects on cell and tissue processes:
- propylene dichloride affects ATP metabolic process, in Liver (PMID 30240022)
- [propylene dichloride co-treated with Methylene Chloride] affects ATP metabolic process, in Liver (PMID 30240022)
- propylene dichloride results in increased cellular response to DNA damage stimulus, in Liver (PMID 28300663)
- [propylene dichloride results in increased glutathione metabolic process] which results in increased abundance of Glutathione, in Liver (PMID 37326970)
- NFE2L2 gene mutant form inhibits the reaction [propylene dichloride results in increased negative regulation of cholangiocyte apoptotic process], in Liver (PMID 37326970)
- propylene dichloride results in increased negative regulation of cholangiocyte apoptotic process, in Liver (PMID 37326970)
- 1-aminobenzotriazole inhibits the reaction [propylene dichloride results in increased positive regulation of cholangiocyte apoptotic process], in Bile Ducts, Intrahepatic, Epithelial Cells (PMID 29228347)
- propylene dichloride results in increased positive regulation of cholangiocyte apoptotic process, in Bile Ducts, Intrahepatic, Epithelial Cells (PMID 29228347)
- 1-aminobenzotriazole inhibits the reaction [propylene dichloride results in increased positive regulation of cholangiocyte proliferation], in Bile Ducts, Intrahepatic, Epithelial Cells (PMID 29228347)
- NFE2L2 gene mutant form inhibits the reaction [propylene dichloride results in increased positive regulation of cholangiocyte proliferation], in Liver (PMID 37326970)
- propylene dichloride results in increased positive regulation of cholangiocyte proliferation, in Bile Ducts, Intrahepatic, Epithelial Cells (PMID 29228347)
- propylene dichloride results in increased positive regulation of cholangiocyte proliferation, in Liver (PMID 37326970)
